hsa-miR-548j-5p
Homo sapiens, DIANA-TarBase

Experimentally supported targets (198):
ABHD2, ACSL4, ACTB, ADAM17, ADGRL2, ADNP2, AKAP5, ANP32A, APAF1, ARID3A, ARL6IP1, ARPP19, ATM, ATP1B1, BACH1, BAX, BCLAF1, BCLAF3, BMP2K, BRWD1, C11orf58, CAPN2, CASK, CASP2, CBY1,
CCDC47, CDKN2AIP, CELF2, CEMIP2, CEP70, CGAS, CPEB3, CPNE8, CREB3L2, CRIM1, CTNNB1, CTSC, CYP27C1, DBNDD1, DCP1A, DCP2, DDIT4, DIP2B, DNAJB14, DST, DUSP5, DUSP7, DVL3, E2F7, EAF1,
ECHDC1, EID3, EIF3M, ENPP4, ERO1B, F13A1, FAM135A, FAM217B, FAM219B, FAM78A, FBXO21, FOXN2, FOXO1, FYTTD1, G3BP1, GFPT1, GNA13, GPALPP1, GUCY1B1, H3-3B, HIVEP2, HYCC1, IFI44L, IFT38, IPO7,
IRF1, ISOC1, ITGAE, ITGAV, ITGB8, KIAA0040, KLC1, KLF13, KLHL36, KRAS, LIG4, LNPEP, LRP6, LSM8, LY75, MAP3K20, MBNL1, MEF2A, MIDEAS, MIER3, MIGA1, MMD, MTNAP1, MX1, MYLIP,
NBN, NBPF12, NETO2, NIN, NSMAF, NUDT21, NUDT3, NUP155, NUP54, NUP58, OAS2, OSTM1, PAM, PANK3, PBX3, PCGF5, PCNX4, PELI1, PHTF2, PIK3R1, PKN2, POLK, PPFIA1, PPM1K, PPM1L,
PPP1R18, PPP1R27, PRDM1, PRRC1, PSMA4, PSMB5, PTEN, PTK2, PUM2, QNG1, RAB14, RALGAPB, RBBP9, RDX, RESF1, REV3L, RFX7, RIOK3, RNF38, RORA, RPA2, RPRD1A, RTRAF, RUFY2, SCAMP1,
SDE2, SERBP1, SERPINA3, SGCB, SIRT1, SKI, SLC12A2, SLC15A4, SLC4A7, SNX9, SOS1, SPATA13, SPATS2, SPINK1, SPOPL, STK17B, STOM, STT3B, SYNCRIP, SYNRG, SYPL1, TACC1, TAOK3, TBCEL, TLCD4,
TMED4, TMED7, TMEM214, TMPO, TP53INP1, TRA2B, TRAPPC10, TRAPPC2, TRIM59, TTLL7, TULP4, UBE2A, UBE4A, URB2, USP4, WAPL, ZBTB38, ZC3H12C, ZCCHC14, ZMAT3, ZMYM5, ZNF124, ZNF431
